Organism: Homo sapiens
Source: CORUM
Cell line: HeLa cell line
Purification: affinity chromatography technology; pull down
Reference: PMID 23066101

Subunits (13):
- RBBP4 (RB binding protein 4, chromatin remodeling factor): Histone-binding protein RBBP4
- MTA2 (metastasis associated 1 family member 2): Metastasis-associated protein MTA2
- HDAC2 (histone deacetylase 2): Histone deacetylase 2
- CHD4 (chromodomain helicase DNA binding protein 4): Chromodomain-helicase-DNA-binding protein 4
- HDAC1 (histone deacetylase 1): Histone deacetylase 1
- MBD3 (methyl-CpG binding domain protein 3): Methyl-CpG-binding domain protein 3
- ZMYND8 (zinc finger MYND-type containing 8): MYND-type zinc finger-containing chromatin reader ZMYND8
- CDK2AP1 (cyclin dependent kinase 2 associated protein 1): Cyclin-dependent kinase 2-associated protein 1
- RBBP7 (RB binding protein 7, chromatin remodeling factor): Histone-binding protein RBBP7
- GATAD2A (GATA zinc finger domain containing 2A): Transcriptional repressor p66-alpha
- ZNF598 (zinc finger protein 598, E3 ubiquitin ligase): E3 ubiquitin-protein ligase ZNF598
- GATAD2B (GATA zinc finger domain containing 2B): Transcriptional repressor p66-beta
- CHD3 (chromodomain helicase DNA binding protein 3): Chromodomain-helicase-DNA-binding protein 3

Complex: MBD3-NuRD complex
